Immune functions of GD T cells in cancers
Immune Effects of γδ T Cells in Colorectal Cancer: A Review. Rulan Ma, et al. Front Immunol. 2020;11:1600. PMC7509400, F2

Immune functions of γδ T cells in cancers. γδ T cells can exert an antitumor effect by a direct killing effect, death receptor signal pathway, ADCC, and secreting cytokines and chemokines (A), whereas γδ T cells can stimulate and promote the growth and progression of cancer cells by producing IL-17 (B). MDSC, myeloid-derived suppressor cell; DC, dendritic cell; NEUT, neutrophil; NCRs, NK cell receptors; ULBPs, UL16-binding proteins; NKG2D, natural killer group 2, member D; MICA/B, MHC Class I-related sequence A and B; TRAIL, TNF-related apoptosis-inducing ligand; TRAIL-R, TNF-related apoptosis-inducing ligand-receptor; Fas-L, fas ligand; ADCC, antibody-dependent cytotoxicity; GM-CSF, granulocyte-macrophage colony stimulating factor; TLR, toll-like receptor; TNF-α, tumor necrosis factor-α.

Candidate Homo sapiens genes, from OCR of the figure and alias matching: IL1B, MICB, MICA, FAS
